belnacasan
Mus musculus, Comparative Toxicogenomics Database, MeSH C520022

Belnacasan results in decreased activity of protein:
- Casp1 (PMID 31070765)

Interactions in context:
- belnacasan inhibits the reaction [T-2 Toxin results in increased cleavage of CASP1 protein] (PMID 39617286)
- belnacasan inhibits the reaction [Toluene 2,4-Diisocyanate results in increased expression of CASP1 protein] (PMID 31070765)
- belnacasan inhibits the reaction [T-2 Toxin results in increased cleavage of GSDMD protein] (PMID 39617286)
- belnacasan inhibits the reaction [T-2 Toxin results in increased expression of HMGB1 protein] (PMID 39617286)
- belnacasan inhibits the reaction [T-2 Toxin results in increased expression of IL18 protein] (PMID 39617286)
- belnacasan inhibits the reaction [Toluene 2,4-Diisocyanate results in increased expression of IL18 protein] (PMID 31070765)
- belnacasan inhibits the reaction [T-2 Toxin results in increased cleavage of IL1B protein] (PMID 39617286)
- belnacasan inhibits the reaction [Toluene 2,4-Diisocyanate results in increased expression of IL1B protein] (PMID 31070765)

Effects on cell and tissue processes:
- belnacasan inhibits the reaction [T-2 Toxin results in increased apoptotic process], in Hippocampus, Neurons, Cell Line, Transformed (PMID 39617286)
- belnacasan inhibits the reaction [T-2 Toxin results in decreased cellular metabolic process], in Hippocampus, Neurons, Cell Line, Transformed (PMID 39617286)
- belnacasan inhibits the reaction [Toluene 2,4-Diisocyanate results in increased positive regulation of cytokine production involved in inflammatory response], in Lung (PMID 31070765)
- belnacasan inhibits the reaction [Toluene 2,4-Diisocyanate results in increased positive regulation of T-helper 2 cell cytokine production], in Lung, Th2 Cells (PMID 31070765)
